# (GalfNAc)1 (GlcA6(NGro))1 (Ribf)1 (gro-LglcHep6Me)1 (*)2
KEGG glycan G11628

## Properties
  Composition: (GalfNAc)1 (GlcA6(NGro))1 (Ribf)1 (gro-LglcHep6Me)1 (*)2

## Comment
  Me;methyl
  GlcA6(NGro);uronic acid amidated with amino-2-deoxyglycerol

## References
  St Michael F et al. The structures of the lipooligosaccharide and capsule polysaccharide of Campylobacter jejuni genome sequenced strain NCTC 11168. Eur J Biochem 269:5119-36 (2002) PMID:12392544
  Bernatchez S et al. A single bifunctional UDP-GlcNAc/Glc 4-epimerase supports the synthesis of three cell surface glycoconjugates in Campylobacter jejuni. J Biol Chem 280:4792-802 (2005) PMID:15509570
